Queuosine-Archaeosine Biosynthesis

Functional roles, each with the reactions it catalyses.

GTP cyclohydrolase I (EC 3.5.4.16) type 1
  H2O + GTP => Formate + H+ + 7,8-Dihydroneopterin 3'-triphosphate (rxn00299)
  H2O + GTP <=> Formamidopyrimidine nucleoside triphosphate (rxn00302)
  2,5-Diamino-6-(5'-triphosphoryl-3',4'-trihydroxy-2'-oxopentyl)- amino-4-oxopyrimidine => H2O + 7,8-Dihydroneopterin 3'-triphosphate (rxn03174)
  H2O + Formamidopyrimidine nucleoside triphosphate <=> Formate + H+ + 2,5-Diaminopyrimidine nucleoside triphosphate (rxn03419)
  2,5-Diaminopyrimidine nucleoside triphosphate <=> 2,5-Diamino-6-(5'-triphosphoryl-3',4'-trihydroxy-2'-oxopentyl)- amino-4-oxopyrimidine (rxn03421)
GTP cyclohydrolase I (EC 3.5.4.16) type 2
  H2O + GTP => Formate + H+ + 7,8-Dihydroneopterin 3'-triphosphate (rxn00299)
  H2O + GTP <=> Formamidopyrimidine nucleoside triphosphate (rxn00302)
  2,5-Diamino-6-(5'-triphosphoryl-3',4'-trihydroxy-2'-oxopentyl)- amino-4-oxopyrimidine => H2O + 7,8-Dihydroneopterin 3'-triphosphate (rxn03174)
  H2O + Formamidopyrimidine nucleoside triphosphate <=> Formate + H+ + 2,5-Diaminopyrimidine nucleoside triphosphate (rxn03419)
  2,5-Diaminopyrimidine nucleoside triphosphate <=> 2,5-Diamino-6-(5'-triphosphoryl-3',4'-trihydroxy-2'-oxopentyl)- amino-4-oxopyrimidine (rxn03421)
Dihydroneopterin triphosphate pyrophosphohydolase
  H2O + Dihydroneopterin phosphate => Phosphate + Dihydroneopterin (rxn03168)
  H2O + 7,8-Dihydroneopterin 3'-triphosphate => PPi + H+ + Dihydroneopterin phosphate (rxn03173)
Dihydroneopterin triphosphate pyrophosphohydolase type 2
  H2O + 7,8-Dihydroneopterin 3'-triphosphate => PPi + H+ + Dihydroneopterin phosphate (rxn03173)

Class: RNA Metabolism > RNA processing and modification